MNXR171313: reaction in the MetaNetX namespace

Reaction: a long-chain primary fatty alcohol (MNXM1107910) + NADP(+) (MNXM5) = a long-chain fatty aldehyde (MNXM726974) + NADPH (MNXM738702)
Not balanced or not checked.
Compounds:
- a long-chain primary fatty alcohol (MNXM1107910; chebi:77396), CH3O*, charge 0, SMILES [*]CO
- NADP(+) (MNXM5; chebi:58349), C21H25N7O17P3, charge -3, SMILES NC(=O)C1=CC=C[N+]([C@@H]2O[C@H](COP(=O)([O-])OP(=O)([O-])OC[C@H]3O[C@@H](N4C=NC5=C4N=CN=C5N)[C@H](OP(=O)([O-])[O-])[C@@H]3O)[C@@H](O)[C@H]2O)=C1
- a long-chain fatty aldehyde (MNXM726974; chebi:17176), CHO*, charge 0, SMILES [*]C=O
- NADPH (MNXM738702; chebi:57783), C21H26N7O17P3, charge -4, SMILES NC(=O)C1=CN([C@@H]2O[C@H](COP(=O)([O-])OP(=O)([O-])OC[C@H]3O[C@@H](N4C=NC5=C4N=CN=C5N)[C@H](OP(=O)([O-])[O-])[C@@H]3O)[C@@H](O)[C@H]2O)C=CC1

The same reaction in each source database:
- Rhea 59452: a long-chain primary fatty alcohol + NADP(+) = a long-chain fatty aldehyde + NADPH + H(+)
